Caption: Biosynthesis of bisindoles. Two molecules of L-tryptophan are converted to an indolocarbazole by the action of four enzymes (RebODPC/StaODPC/ClaODPC). Pathway-specific enzymes then generate the final rebeccamycin (1), staurosporine (2), and cladoniamide (3-5) structures. All gene clusters are shown with the O-D-P-C genes in blue. Genes investigated in the combinatorial engineering study are chlorinase gene rebH (in green), glucosyltransferase gene rebG (in pink), and oxidoreductase gene staC (light blue). The unique cladoniamide genes are shown in red (methyltransferase genes), orange (flavoenzyme genes claX1 and claX2), green (halogenase and associated reductase gene), gray (unknown, claY), and black (regulator and transporter genes). For the rebeccamycin pathway: R1=Cl, R2=R3=H, R4=O; for the staurosporine pathway: R1=R2=R3=H, R4=2H; for the cladoniamide pathway: R1=R5=H, R2=R3=H/Cl, R4=O.
Paper: EXPANSION OF BISINDOLE BIOSYNTHETIC PATHWAYS BY COMBINATORIAL CONSTRUCTION. Yi-Ling Du, et al. ACS Synth Biol. ;4(6):682-688. PMC4564286, S1
Pathway figure: Biosynthesis of bisindoles
